1-18:0-2-lysophosphatidylinositol (cpd33935) in ModelSEED biochemistry

formula C27H52O12P, charge -1, mass 599.674; SMILES CCCCCCCCCCCCCCCCCC(=O)OC[C@@H](O)COP(=O)([O-])O[C@@H]1[C@H](O)[C@H](O)[C@@H](O)[C@H](O)[C@H]1O; InChIKey MXAFDFDAIFZFET-CZDOQZASSA-M

Synonyms: (2R)-2-hydroxy-3-(stearoyloxy)propyl (1S,2R,3R,4S,5S,6R)-2,3,4,5,6-pentahydroxycyclohexyl phosphate; 1-octadecanoyl-sn-glycero-3-phosphoinositol; 1-octadecanoyl-sn-glycero-3-phospho-(1D-myo-inositol); 1-stearoyl-sn-glycero-3-phosphoinositol; 1-stearoyl-GPI(1); 1-stearoylglycerophosphoinositol; GPI(18:0/0:0)(1); PI(18:0/0:0)(1)

MetaCyc CPD-20405; ChEBI 74243

Formed in:
- H2O + 1-octadecanoyl-2-(5Z,8Z,11Z,14Z-eicosatetraenoyl)-sn-glycero-3-phospho-(1D-myo-inositol) => H+ + Arachidonate + 1-18:0-2-lysophosphatidylinositol (rxn51346)
Consumed in:
- Arachidonyl-CoA + 1-18:0-2-lysophosphatidylinositol <=> CoA + 1-octadecanoyl-2-(5Z,8Z,11Z,14Z-eicosatetraenoyl)-sn-glycero-3-phospho-(1D-myo-inositol) (rxn50550)
- (5Z,8Z,11Z,14Z,17Z)-Icosapentaenoyl-CoA + 1-18:0-2-lysophosphatidylinositol <=> CoA + 1-octadecanoyl-2-(5Z,8Z,11Z,14Z,17Z-eicosapentaenoyl)-sn-glycero-3-phospho-(1D-myo-inositol) (rxn50551)